Regulon: MetJ regulon
Organism: Haemophilus influenzae Rd KW20
Source: RegPrecise 3
Regulator type: Transcription factor
Regulation mode: repressor
Size: 5 genes in 5 operons
Method: comparative genomics reconstruction; positions are relative to the first gene's start codon
Biological process: Methionine metabolism; Methionine biosynthesis
Effector: S-adenosylmethionine
Regulator family: MetJ
Regulator locus tag: HI0294
Regulog: MetJ - Pasteurellales

Regulated operons:
- metE. Site: AGACGTTT-(0)-AGCCGTCT at -52 (score 7.9). Genes: metE (HI1702): 5-methyltetrahydropteroyltriglutamate-- homocysteine S-methyltransferase.
- metK. Site: AGCCGTCT-(0)-ATACGTCA at -50 (score 6.7). Genes: metK (HI1172): S-adenosylmethionine synthetase (EC 2.5.1.6).
- metX. Site: AGCCGTTT-(0)-AGACGGCT at -87 (score 7.8). Genes: metX (HI1263): Homoserine O-acetyltransferase (EC 2.3.1.31).
- metN. Site: AGCAATCT-(0)-AGACATCT at -61 (score 7.3). Genes: metN (HI0621): Methionine ABC transporter ATP-binding protein.
- metJ. Sites: GGAAGTTT-(0)-AGCCGTCT at -91 (score 7); AGCCGTCT-(0)-AGATTGTT at -83 (score 6). Genes: metJ (HI0294): S-adenosylmethionine-responsive transcriptional repressor MetJ.
